MNXR143982: reaction in the MetaNetX namespace

Reaction: (S)-4-deoxygadusol (MNXM1100552) = (R)-4-deoxygadusol (MNXM1100740)
Mass and charge balanced.
Compounds:
- (S)-4-deoxygadusol (MNXM1100552; metacycM:CPD-18779), C8H12O5, charge 0, SMILES COC1=C(O)C[C@@](O)(CO)CC1=O
- (R)-4-deoxygadusol (MNXM1100740; metacycM:CPD-18776), C8H12O5, charge 0, SMILES COC1=C(O)C[C@](O)(CO)CC1=O

The same reaction in each source database:
- MetaCyc RXN-17370: (R)-4-deoxygadusol <=> (S)-4-deoxygadusol
- ModelSEED rxn46989: (R)-4-deoxygadusol = (S)-4-deoxygadusol
